Pathway: L-kynurenine degradation
Organism: Mus musculus (Mouse)

Class: Amino-acid degradation

Member: 2-aminomuconic semialdehyde dehydrogenase, gene Aldh8a1, UniProt Q8BH00, EC 1.2.1.32
  2-aminomuconate 6-semialdehyde + NAD(+) + H2O = (2Z,4E)-2-aminomuconate + NADH + 2 H(+) [RHEA:14469]
  Location: Cytoplasm
  Function: Catalyzes the NAD-dependent oxidation of 2-aminomuconic semialdehyde of the kynurenine metabolic pathway in L-tryptophan degradation.
  Evidence for the pathway: by similarity

Sub-pathway: L-alanine and anthranilate from L-kynurenine
Step 1 of 1: Kynureninase, gene Kynu, UniProt Q9CXF0, EC 3.7.1.3
  L-kynurenine + H2O = anthranilate + L-alanine + H(+) [RHEA:16813]
  3-hydroxy-L-kynurenine + H2O = 3-hydroxyanthranilate + L-alanine + H(+) [RHEA:25143]
  Cofactors: pyridoxal 5'-phosphate
  Location: Cytoplasm, cytosol
  Function: Catalyzes the cleavage of L-kynurenine (L-Kyn) and L-3-hydroxykynurenine (L-3OHKyn) into anthranilic acid (AA) and 3-hydroxyanthranilic acid (3-OHAA), respectively. Has a preference for the L-3-hydroxy form. Also has cysteine-conjugate-beta-lyase activity.
  Evidence for the pathway: experimental (PMID:28792876)

Sub-pathway: kynurenate from L-kynurenine
Step 1 of 2: Kynurenine--oxoglutarate transaminase 1, gene Kyat1, UniProt Q8BTY1, EC 2.6.1.7, 4.4.1.13, 2.6.1.64
  L-kynurenine + 2-oxoglutarate => kynurenate + L-glutamate + H2O [RHEA:65560]
  3-phenylpyruvate + L-glutamine = 2-oxoglutaramate + L-phenylalanine [RHEA:17593]
  an S-substituted L-cysteine + H2O => a thiol + pyruvate + NH4(+) [RHEA:18121]
  Cofactors: pyridoxal 5'-phosphate
  Location: Cytoplasm, cytosol
  Function: Catalyzes the irreversible transamination of the L-tryptophan metabolite L-kynurenine to form kynurenic acid (KA), an intermediate in the tryptophan catabolic pathway which is also a broad spectrum antagonist of the three ionotropic excitatory amino acid receptors among others. Metabolizes the cysteine conjugates of certain halogenated alkenes and alkanes to form reactive metabolites. Catalyzes the beta-elimination of S-conjugates and Se-conjugates of L-(seleno)cysteine, resulting in the cleavage of the C-S or C-Se bond.
Step 1 of 2: Kynurenine--oxoglutarate transaminase 3, gene Kyat3, UniProt Q71RI9, EC 2.6.1.7, 4.4.1.13, 2.6.1.63
  L-kynurenine + 2-oxoglutarate => kynurenate + L-glutamate + H2O [RHEA:65560] PMID:19029248
  L-kynurenine + glyoxylate => kynurenate + glycine + H2O [RHEA:65896] PMID:19029248
  3-hydroxy-L-kynurenine + glyoxylate => xanthurenate + glycine + H2O [RHEA:65900] PMID:19029248
  an S-substituted L-cysteine + H2O => a thiol + pyruvate + NH4(+) [RHEA:18121] PMID:19029248
  Cofactors: pyridoxal 5'-phosphate
  Regulation: Kynurenine transamination is competitively inhibited by cysteine, glutamine, histidine, methionine, leucine, or phenylalanine.
  Evidence for the pathway: experimental (PMID:19029248)
